A biochemical reaction

## Equation
[Pyruvate dehydrogenase (acetyl-transferring)] phosphate + H2O <=> [Pyruvate dehydrogenase (acetyl-transferring)] + Orthophosphate

## Compounds
- H2O (C00001, H2O)
- Orthophosphate (C00009, H3PO4)
- [Pyruvate dehydrogenase (acetyl-transferring)] (C01256, C4H6N2O3R2)
- [Pyruvate dehydrogenase (acetyl-transferring)] phosphate (C01293, C4H7N2O6PR2)

## Substrate-product pairs
- [Pyruvate dehydrogenase (acetyl-transferring)] / [Pyruvate dehydrogenase (acetyl-transferring)] phosphate (RC00017)

The reaction described above: [pyruvate dehydrogenase (lipoamide)]-phosphate phosphohydrolase
KEGG reaction R03450

## Enzymes
- [pyruvate dehydrogenase (acetyl-transferring)]-phosphatase (EC 3.1.3.43)

## Cross-references
- RHEA: 12672
